MNXR113038: (2E,6E)-farnesyl-diphosphate diphosphate-lyase [(S)-beta-bisabolene-forming]

Reaction: diphosphate (MNXM11) + (S)-beta-bisabolene (MNXM1371458) = (2E,6E)-farnesyl diphosphate (MNXM1363833)
Mass and charge balanced.
Compounds:
- diphosphate (MNXM11; chebi:33019), HO7P2, charge -3, SMILES [H]OP(=O)([O-])OP(=O)([O-])[O-]
- (S)-beta-bisabolene (MNXM1371458; chebi:49263), C15H24, charge 0, SMILES C=C(CCC=C(C)C)[C@@H]1CC=C(C)CC1
- (2E,6E)-farnesyl diphosphate (MNXM1363833; chebi:175763), C15H25O7P2, charge -3, SMILES CC(C)=CCC/C(C)=C/CC/C(C)=C/COP(=O)([O-])OP(=O)([O-])[O-]
EC numbers: 4.2.3.55 ((S)-beta-bisabolene synthase)

The same reaction in each source database:
- KEGG R09623 ((2E,6E)-farnesyl-diphosphate diphosphate-lyase [(S)-beta-bisabolene-forming]): trans,trans-Farnesyl diphosphate <=> (S)-beta-Bisabolene + Diphosphate
- MetaCyc RXN-8429: (2E,6E)-farnesyl diphosphate => (S)-beta-bisabolene + diphosphate
- Rhea 28266: (2E,6E)-farnesyl diphosphate = (S)-beta-bisabolene + diphosphate
- Rhea 68528: (2E,6E)-farnesyl diphosphate = beta-bisabolene + diphosphate
- ModelSEED rxn16465 ((2E,6E)-farnesyl-diphosphate diphosphate-lyase [(S)-beta-bisabolene-forming]; (S)-beta-bisabolene synthase; R09623): Farnesyldiphosphate = PPi + H+ + beta-Bisabolene
